NIP7P2 (Homo sapiens): relations recorded in Comparative Toxicogenomics Database

NIP7P2 is affected by 3,3',5,5'-tetrabromobisphenol A [PMID 33476716].